Caption: Contribution of the keratinocyte cytoskeleton to melanocore internalization, melanocore‐containing organelle biogenesis, and trafficking. The coordinated action of the actin, microtubule, and intermediate filament cytoskeletal systems ensures the strategic spatial distribution of melanin within keratinocytes, enabling effective protection of nuclear DNA from ultraviolet‐induced damage. (a) Secreted melanin particles, or melanocores (MCs), are internalized by keratinocytes through an actin‐dependent process, likely involving the Rho GTPases Rac1 and Cdc42. (b) The resulting MC‐containing organelles (MC+ organelles) follow a conventional endosomal pathway, ultimately acquiring late endosomal/lysosomal markers such as LAMP1 and CD63, albeit nonacidic and nondegradative. MC+ organelles are trafficked retrogradely toward the perinuclear region via dynein motor proteins along microtubules, promoting their accumulation near the nucleus. (c) Intermediate filaments composed of keratin‐5 and keratin‐14 help maintain the perinuclear and apical positioning of MC+ organelles by forming cytoskeletal cages that retain them above the nucleus, ensuring their photoprotective function
Paper: Functional and Morphological Plasticity of the Endolysosomal System: Pigment Organelles at the Crossroads of Physiology and Pathology. Laura Salavessa, et al. Biol Cell. 2025 Oct 03;117(10). PMC12493267, F3
Pathway figure: Contribution of the keratinocyte cytoskeleton to melanocore internalization, melanocore‐containing organelle biogenesis, and trafficking
